A mathematical model

Component NGF
  values: NGF = 30
Component pro_TrkA
  values: pro_TrkA = 8.52065
Component TrkA
  values: TrkA = 8.52065
  d(TrkA)/dtime = k2_NGF_TrkA * NGF_TrkA + TrkA_turnover * (pro_TrkA - TrkA) - k1_NGF_TrkA * NGF * TrkA
Component NGF_TrkA
  values: NGF_TrkA = 0
  d(NGF_TrkA)/dtime = k1_NGF_TrkA * NGF * TrkA - (k2_NGF_TrkA * NGF_TrkA + k1_TrkA_phosphorylation * NGF_TrkA)
Component pTrkA
  values: pTrkA = 0
  d(pTrkA)/dtime = k1_TrkA_phosphorylation * NGF_TrkA + k1_Akt_phosphorylation * pTrkA_Akt + k2_pTrkA_Akt * pTrkA_Akt - (k1_pTrkA_degradation * pTrkA + k1_pTrkA_Akt * pTrkA * Akt)
Component pTrkA_Akt
  values: pTrkA_Akt = 0
  d(pTrkA_Akt)/dtime = k1_pTrkA_Akt * pTrkA * Akt - (k2_pTrkA_Akt * pTrkA_Akt + k1_Akt_phosphorylation * pTrkA_Akt)
Component Akt
  values: Akt = 1.15595
  d(Akt)/dtime = k2_pTrkA_Akt * pTrkA_Akt + k1_pAkt_dephosphorylation * pAkt - k1_pTrkA_Akt * pTrkA * Akt
Component pAkt
  values: pAkt = 0
  d(pAkt)/dtime = k1_Akt_phosphorylation * pTrkA_Akt + k2_pAkt_S6 * pAkt_S6 + k1_S6_phosphorylation * pAkt_S6 - (k1_pAkt_dephosphorylation * pAkt + k1_pAkt_S6 * pAkt * S6)
Component pAkt_S6
  values: pAkt_S6 = 0
  d(pAkt_S6)/dtime = k1_pAkt_S6 * pAkt * S6 - (k2_pAkt_S6 * pAkt_S6 + k1_S6_phosphorylation * pAkt_S6)
Component S6
  values: S6 = 3.55234
  d(S6)/dtime = k2_pAkt_S6 * pAkt_S6 + k1_pS6_dephosphorylation * pS6 - k1_pAkt_S6 * pAkt * S6
Component pS6
  values: pS6 = 0
  d(pS6)/dtime = k1_S6_phosphorylation * pAkt_S6 - k1_pS6_dephosphorylation * pS6
Component pTrkA_total
  values: pTrkA_scalefactor = 0.848783
  pTrkA_total = (pTrkA + pTrkA_Akt) * pTrkA_scalefactor
Component pAkt_total
  values: pAkt_scalefactor = 2.42381
  pAkt_total = (pAkt + pAkt_S6) * pAkt_scalefactor
Component pS6_total
  values: pS6_scalefactor = 0.525843
  pS6_total = pS6 * pS6_scalefactor
Component model_parameters
  values: k2_NGF_TrkA = 0.0133747 first order rate constant, k1_NGF_TrkA = 0.00269408 first order rate constant, TrkA_turnover = 0.00110324 first order rate constant, k1_S6_phosphorylation = 0.0056515 first order rate constant, k1_pS6_dephosphorylation = 0.000293167 first order rate constant, k1_pAkt_S6 = 68.3666 first order rate constant, k2_pAkt_S6 = 5.23519 first order rate constant, k1_Akt_phosphorylation = 0.0202517 first order rate constant, k1_pAkt_dephosphorylation = 1.28135 first order rate constant, k1_pTrkA_Akt = 0.0882701 first order rate constant, k2_pTrkA_Akt = 1.47518e-10 first order rate constant, k1_pTrkA_degradation = 0.068084 first order rate constant, k1_TrkA_phosphorylation = 0.00833178 first order rate constant

This is Decoupling of receptor and downstream signals in the Akt pathway by its low-pass filter characteristics (CellML model, repository ModelEngineering/ExplorerSB).

Publication: PMID 20664065

This CellML represents the NGF-dependent Akt Pathway model from the original publication (NGF has been set to 30). The model runs in both COR and OpenCell to replicate the published results. The units have been checked and they are consistent.
ABSTRACT: In cellular signal transduction, the information in an external stimulus is encoded in temporal patterns in the activities of signaling molecules; for example, pulses of a stimulus may produce an increasing response or may produce pulsatile responses in the signaling molecules. Here, we show how the Akt pathway, which is involved in cell growth, specifically transmits temporal information contained in upstream signals to downstream effectors. We modeled the epidermal growth factor (EGF)-dependent Akt pathway in PC12 cells on the basis of experimental results. We obtained counterintuitive results indicating that the sizes of the peak amplitudes of receptor and downstream effector phosphorylation were decoupled; weak, sustained EGF receptor (EGFR) phosphorylation, rather than strong, transient phosphorylation, strongly induced phosphorylation of the ribosomal protein S6, a molecule downstream of Akt. Using frequency response analysis, we found that a three-component Akt pathway exhibited the property of a low-pass filter and that this property could explain decoupling of the peak amplitudes of receptor phosphorylation and that of downstream effectors. Furthermore, we found that lapatinib, an EGFR inhibitor used as an anticancer drug, converted strong, transient Akt phosphorylation into weak, sustained Akt phosphorylation, and, because of the low-pass filter characteristics of the Akt pathway, this led to stronger S6 phosphorylation than occurred in the absence of the inhibitor. Thus, an EGFR inhibitor can potentially act as a downstream activator of some effectors.
The original paper reference is cited below:
Decoupling of receptor and downstream signals in the Akt pathway by its low-pass filter characteristics, Fujita KA, Toyoshima Y, Uda S, Ozaki Y, Kubota H, and Kuroda S, 2009, Science Signaling, 3, issue 132. PubMed ID: 20664065